Organism: Saccharomyces cerevisiae S288C
EC: 1.6.99.1
General function: Involved in catalytic activity
Specific function: Oxidizes beta-NADH, beta-NADPH, and alpha-NADPH

## Metabolites
NADPH; NADP; acrolein; hydron; Propanal

## Gene Ontology
Function: nucleotide binding; FMN binding; oxidoreductase activity; catalytic activity; binding
Process: metabolic process

## References
PMID 7836424, PMID 9169875, PMID 8948103

Protein: NADPH dehydrogenase 3 (OYE3, YPL171C, UniProt P41816)